3-keto-decanoyl-CoA (cpd16788) in ModelSEED biochemistry

Formed in:
- NAD + 3-hydroxydecanoyl-CoA <=> NADH + H+ + 3-keto-decanoyl-CoA (rxn12969)
Consumed in:
- CoA + 3-keto-decanoyl-CoA <=> Acetyl-CoA + Octanoyl-CoA (rxn13054)